Luc1, Methyltransferase (MITE MITE0000270; uniprot A0A6J4B4P7, genpept BBQ09592.1)

Organism: Fusarium sp

Reaction 1: methylation. demethyllucilactaene to Lucilactaene by the methyltransferase Luc1
  CC(=C\C=C\C=C\C=C(/C)C(=O)C1C(=O)NC2(O)CCOC12)/C=C(\C)C(=O)O => COC(=O)C(C)=CC(C)=CC=CC=CC=C(C)C(=O)C1C(=O)NC2(O)CCOC12 [intermediate]
  reaction SMARTS: [#7]1-[#6:24]2(-[#6]-[#6]-[#8]-[#6]-2-[#6:3](-[#6:4](=[#8:8])-[#6:5](-[#6:9])=[#6:6]-[#6:10]=[#6:11]-[#6:12]=[#6:13]-[#6:14]=[#6:15](-[#6:20])-[#6:16]=[#6:17](-[#6](=[#8])-[#8])-[#6:19])-[#6:2]-1=[#8:7])-[#8]>>[#7]1-[#6:24]2(-[#6]-[#6]-[#8]-[#6]-2-[#6:3](-[#6:4](=[#8:8])-[#6:5](-[#6:9])=[#6:6]-[#6:10]=[#6:11]-[#6:12]=[#6:13]-[#6:14]=[#6:15](-[#6:20])-[#6:16]=[#6:17](-[#6](=[#8])-[#8]-[#6])-[#6:19])-[#6:2]-1=[#8:7])-[#8]
  evidence: Heterologous expression; doi:10.1038/s41429-022-00529-3, doi:10.1016/j.chembiol.2013.07.004, doi:10.1080/09168451.2020.1725419

References: doi:10.1038/s41429-022-00529-3, doi:10.1080/09168451.2020.1725419, doi:10.1016/j.chembiol.2013.07.004